# Leucyl/phenylalanyl-tRNA--protein transferase (aat, b0885, UniProt P0A8P1); also called L/F-transferase, Leucyltransferase, Phenyalanyltransferase

Organism: Escherichia coli K-12 MG1655
EC: 2.3.2.6
Location: Cytoplasm
General function: Posttranslational modification, protein turnover, chaperones
Specific function: Functions in the N-end rule pathway of protein degradation where it conjugates Leu, Phe and, less efficiently, Met from aminoacyl-tRNAs to the N-termini of proteins containing an N-terminal arginine or lysine

## Reactions
L-Leucyl-tRNA + Protein <=> tRNA(Leu) + L-Leucyl-protein

## Gene Ontology
Function: catalytic activity; leucyltransferase activity; transferase activity; transferase activity, transferring acyl groups; transferase activity, transferring amino-acyl groups
Process: catabolic process; macromolecule catabolic process; metabolic process; protein catabolic process

## References
PMID 7657641, PMID 9278503, PMID 1909328, PMID 16738553, PMID 8905232, PMID 8331068